C22971
KEGG compound C22971
Also called: GPI-anchor biosynthesis intermediate 8

## Reactions
* C22970 + H2O <=> C22971 + Hexadecanoic acid (R13398, EC 3.-.-.-)
* C22971 + H2O <=> C22963 + Ethanolamine phosphate (R13399, EC 3.1.-.-)

## Pathways
* Glycosylphosphatidylinositol (GPI)-anchor biosynthesis (map00563)
* Metabolic pathways (map01100)
